Text mining of the figure suggests these Homo sapiens genes: ANGPT2, VPS51, RAP1GAP, PRKAA1, PRKAA2, PRKAB1, PRKAB2, PRKAG1, PRKAG2, PRKAG3, AKT1, AKT2, AKT3, MTOR, GTF2H1, SQSTM1, KHDRBS1, NUP62, DCTN4, DNAL1, RPS6KB1, RPS6KB2

Caption: Hypothesized mechanisms of the role of Rap1GAP in Ang II-induced cardiomyocyte hypertrophy. Rap1GAP inhibits autophagy by suppressing the AMPK/AKT/mTOR signaling pathway and increases ROS production in Ang II-induced hypertrophic cardiomyocytes. Inhibition of autophagy reduces ROS clearance and further aggravates cardiac injury.
Paper: Rap1GAP Mediates Angiotensin II-Induced Cardiomyocyte Hypertrophy by Inhibiting Autophagy and Increasing Oxidative Stress. Yan Gao, et al. Oxid Med Cell Longev. 2021;2021:7848027. PMC8062190, F9
Pathway figure: Rap1GAP Mediates Angiotensin II-Induced Cardiomyocyte Hypertrophy by Inhibiting Autophagy and Increasing Oxidative Stress
